(Gal)2 (Glc)1 (GlcNAc)1 (LFuc)1 (Neu5Ac)1 (P)1
KEGG glycan G12162

## Properties
Mass: 1225
Composition: (Gal)2 (Glc)1 (GlcNAc)1 (LFuc)1 (Neu5Ac)1 (P)1

## Cross-references
CCSD
GlyTouCan: G91326YS
JCGGDB: JCGG-STR011377
